NXNL1 (Homo sapiens): relations recorded in Comparative Toxicogenomics Database

NXNL1 is affected by benzo[a]pyrene [PMID 27901495]; silicon dioxide [PMID 25895662].